Lipoprotein biosynthesis (diacylglyceryl transfer) in Yersinia pestis

Class: Protein modification

Member: Phosphatidylglycerol--prolipoprotein diacylglyceryl transferase, gene lgt (YPO0784), UniProt Q8ZHV0, EC 2.5.1.145
  L-cysteinyl-[prolipoprotein] + a 1,2-diacyl-sn-glycero-3-phospho-(1'-sn-glycerol) = an S-1,2-diacyl-sn-glyceryl-L-cysteinyl-[prolipoprotein] + sn-glycerol 1-phosphate + H(+) [RHEA:56712]
  Location: Cell inner membrane; Multi-pass membrane protein
  Function: Catalyzes the transfer of the diacylglyceryl group from phosphatidylglycerol to the sulfhydryl group of the N-terminal cysteine of a prolipoprotein, the first step in the formation of mature lipoproteins.
  Evidence for the pathway: by sequence model
